Fluoxetine (part 2 of 2)
Rattus norvegicus, Comparative Toxicogenomics Database, MeSH D005473

- Fluoxetine results in increased detection of oxidative stress, in Liver (PMID 34669537)
- [Fluoxetine results in increased detection of oxidative stress] which results in increased abundance of Malondialdehyde, in Liver (PMID 34669537)
- vinpocetine inhibits the reaction [Fluoxetine results in increased detection of oxidative stress], in Liver (PMID 34669537)
- vinpocetine inhibits the reaction [[Fluoxetine results in increased detection of oxidative stress] which results in increased abundance of Malondialdehyde], in Liver (PMID 34669537)
- Fluoxetine results in decreased developmental process involved in reproduction, in Vagina (PMID 26746107)
- Fluoxetine inhibits the reaction [[Reserpine affects dopamine metabolic process] which results in decreased abundance of Dopamine], in Cerebral Cortex (PMID 33279466)
- Fluoxetine inhibits the reaction [[Reserpine affects dopamine metabolic process] which results in decreased abundance of Dopamine], in Hippocampus (PMID 33279466)
- Fluoxetine inhibits the reaction [[Reserpine affects dopamine metabolic process] which results in increased abundance of 3,4-Dihydroxyphenylacetic Acid], in Cerebral Cortex (PMID 33279466)
- Fluoxetine inhibits the reaction [[Reserpine affects dopamine metabolic process] which results in increased abundance of 3,4-Dihydroxyphenylacetic Acid], in Hippocampus (PMID 33279466)
- Fluoxetine inhibits the reaction [[Reserpine affects dopamine metabolic process] which results in increased abundance of Homovanillic Acid], in Cerebral Cortex (PMID 33279466)
- Fluoxetine inhibits the reaction [[Reserpine affects dopamine metabolic process] which results in increased abundance of Homovanillic Acid], in Hippocampus (PMID 33279466)
- Fluoxetine results in decreased gastric motility, in Stomach (PMID 31614129)
- Fluoxetine affects glutathione metabolic process, in Testis (PMID 26348076)
- Fluoxetine affects glutathione metabolic process, in Liver (PMID 34669537)
- [Fluoxetine affects glutathione metabolic process] which results in decreased abundance of Glutathione, in Testis (PMID 26348076)
- [Fluoxetine affects glutathione metabolic process] which results in decreased abundance of Glutathione, in Liver (PMID 34669537)
- Fluoxetine inhibits the reaction [[lipopolysaccharide, E coli O55-B5 affects glutathione metabolic process] which results in decreased abundance of Glutathione], in Brain, Neuroglia, Cell Line, Transformed (PMID 30529211)
- Fluoxetine inhibits the reaction [[Reserpine affects glutathione metabolic process] which results in decreased abundance of Glutathione], in Cerebral Cortex (PMID 33279466)
- Fluoxetine inhibits the reaction [[Reserpine affects glutathione metabolic process] which results in decreased abundance of Glutathione], in Hippocampus (PMID 33279466)
- Fluoxetine promotes the reaction [caryophyllene inhibits the reaction [[lipopolysaccharide, E coli O55-B5 affects glutathione metabolic process] which results in decreased abundance of Glutathione]], in Brain, Neuroglia, Cell Line, Transformed (PMID 30529211)
- Resveratrol inhibits the reaction [Fluoxetine affects glutathione metabolic process], in Testis (PMID 26348076)
- Resveratrol inhibits the reaction [[Fluoxetine affects glutathione metabolic process] which results in decreased abundance of Glutathione], in Testis (PMID 26348076)
- vinpocetine inhibits the reaction [[Fluoxetine affects glutathione metabolic process] which results in decreased abundance of Glutathione], in Liver (PMID 34669537)
- Fluoxetine results in increased histone H3 acetylation, in Liver (PMID 28677866)
- Fluoxetine results in decreased inhibitory postsynaptic potential, in Periaqueductal Gray, Neurons (PMID 19014464)
- Fluoxetine results in decreased intestinal motility, in Intestines (PMID 31614129)
- Fluoxetine results in increased leukocyte migration involved in inflammatory response, in Liver (PMID 34669537)
- vinpocetine inhibits the reaction [Fluoxetine results in increased leukocyte migration involved in inflammatory response], in Liver (PMID 34669537)
- Fluoxetine inhibits the reaction [[Reserpine affects lipid catabolic process] which results in increased abundance of Malondialdehyde], in Cerebral Cortex (PMID 33279466)
- Fluoxetine inhibits the reaction [[Reserpine affects lipid catabolic process] which results in increased abundance of Malondialdehyde], in Hippocampus (PMID 33279466)
- Fluoxetine affects lipid homeostasis, in Cell Line, Tumor (PMID 34897744)
- SC 560 inhibits the reaction [Fluoxetine affects lipid homeostasis], in Cell Line, Tumor (PMID 34897744)
- Fluoxetine results in increased lipid oxidation, in Testis (PMID 26348076)
- [Fluoxetine results in increased lipid oxidation] which results in increased abundance of Malondialdehyde, in Testis (PMID 26348076)
- Fluoxetine inhibits the reaction [Reserpine results in decreased locomotion involved in locomotory behavior] (PMID 33279466)
- coenzyme Q10 promotes the reaction [Fluoxetine results in decreased multicellular organismal response to stress] (PMID 29291430)
- coenzyme Q10 promotes the reaction [[Fluoxetine results in decreased multicellular organismal response to stress] which results in decreased expression of HTR2A protein], in Hippocampus (PMID 29291430)
- coenzyme Q10 promotes the reaction [[Fluoxetine results in decreased multicellular organismal response to stress] which results in decreased positive regulation of organ growth], in Adrenal Glands (PMID 29291430)
- coenzyme Q10 promotes the reaction [[Fluoxetine results in decreased multicellular organismal response to stress] which results in increased expression of BDNF protein], in Hippocampus (PMID 29291430)
- coenzyme Q10 promotes the reaction [[Fluoxetine results in decreased multicellular organismal response to stress] which results in increased expression of HTR1A mRNA], in Hippocampus (PMID 29291430)
- coenzyme Q10 promotes the reaction [[Fluoxetine results in decreased multicellular organismal response to stress] which results in increased negative regulation of corticosterone secretion], in Blood (PMID 29291430)
- coenzyme Q10 promotes the reaction [[Fluoxetine results in decreased multicellular organismal response to stress] which results in increased phosphorylation of CREB1 protein], in Hippocampus (PMID 29291430)
- coenzyme Q10 promotes the reaction [[Fluoxetine results in decreased multicellular organismal response to stress] which results in increased phosphorylation of GSK3B protein], in Hippocampus (PMID 29291430)
- coenzyme Q10 promotes the reaction [[Fluoxetine results in decreased multicellular organismal response to stress] which results in increased social behavior] (PMID 29291430)
- Fluoxetine promotes the reaction [coenzyme Q10 results in decreased multicellular organismal response to stress] (PMID 29291430)
- Fluoxetine promotes the reaction [[coenzyme Q10 results in decreased multicellular organismal response to stress] which results in decreased expression of HTR2A mRNA], in Hippocampus (PMID 29291430)
- Fluoxetine promotes the reaction [[coenzyme Q10 results in decreased multicellular organismal response to stress] which results in decreased positive regulation of organ growth], in Adrenal Glands (PMID 29291430)
- Fluoxetine promotes the reaction [[coenzyme Q10 results in decreased multicellular organismal response to stress] which results in increased expression of BDNF protein], in Hippocampus (PMID 29291430)
- Fluoxetine promotes the reaction [[coenzyme Q10 results in decreased multicellular organismal response to stress] which results in increased expression of HTR1A mRNA], in Hippocampus (PMID 29291430)
- Fluoxetine promotes the reaction [[coenzyme Q10 results in decreased multicellular organismal response to stress] which results in increased negative regulation of corticosterone secretion], in Blood (PMID 29291430)
- Fluoxetine promotes the reaction [[coenzyme Q10 results in decreased multicellular organismal response to stress] which results in increased phosphorylation of CREB1 protein], in Hippocampus (PMID 29291430)
- Fluoxetine promotes the reaction [[coenzyme Q10 results in decreased multicellular organismal response to stress] which results in increased phosphorylation of GSK3B protein], in Hippocampus (PMID 29291430)
- Fluoxetine results in decreased multicellular organismal response to stress (PMID 29291430)
- [Fluoxetine results in decreased multicellular organismal response to stress] which results in decreased expression of HTR2A mRNA, in Hippocampus (PMID 29291430)
- [Fluoxetine results in decreased multicellular organismal response to stress] which results in decreased positive regulation of organ growth, in Adrenal Glands (PMID 29291430)
- [Fluoxetine results in decreased multicellular organismal response to stress] which results in increased expression of BDNF protein, in Hippocampus (PMID 29291430)
- [Fluoxetine results in decreased multicellular organismal response to stress] which results in increased expression of HTR1A mRNA, in Hippocampus (PMID 29291430)
- [Fluoxetine results in decreased multicellular organismal response to stress] which results in increased negative regulation of corticosterone secretion, in Blood (PMID 29291430)
- [Fluoxetine results in decreased multicellular organismal response to stress] which results in increased phosphorylation of CREB1 protein, in Hippocampus (PMID 29291430)
- [Fluoxetine results in decreased multicellular organismal response to stress] which results in increased phosphorylation of GSK3B protein, in Hippocampus (PMID 29291430)
- [Fluoxetine results in decreased multicellular organismal response to stress] which results in increased social behavior (PMID 29291430)
- Fluoxetine inhibits the reaction [[lipopolysaccharide, E coli O55-B5 affects nitric oxide metabolic process] which results in increased abundance of Nitric Oxide], in Brain, Neuroglia, Cell Line, Transformed (PMID 30529211)
- Fluoxetine promotes the reaction [caryophyllene inhibits the reaction [[lipopolysaccharide, E coli O55-B5 affects nitric oxide metabolic process] which results in increased abundance of Nitric Oxide]], in Brain, Neuroglia, Cell Line, Transformed (PMID 30529211)
- Fluoxetine inhibits the reaction [[Reserpine affects norepinephrine metabolic process] which results in decreased abundance of Norepinephrine], in Cerebral Cortex (PMID 33279466)
- Fluoxetine inhibits the reaction [[Reserpine affects norepinephrine metabolic process] which results in decreased abundance of Norepinephrine], in Hippocampus (PMID 33279466)
- Fluoxetine results in increased ovarian follicle atresia, in Ovary (PMID 26746107)
- Fluoxetine results in decreased phospholipase C-activating G protein-coupled receptor signaling pathway, in Cell Line, Tumor (PMID 21712787)
- Fluoxetine results in decreased positive regulation of corticosterone secretion, in Serum (PMID 26348076)
- Fluoxetine results in increased positive regulation of estradiol secretion, in Serum (PMID 26746107)
- Fluoxetine results in decreased positive regulation of flagellated sperm motility, in Epididymis, Spermatozoa (PMID 26348076)
- Resveratrol inhibits the reaction [Fluoxetine results in decreased positive regulation of flagellated sperm motility], in Epididymis, Spermatozoa (PMID 26348076)
- Fluoxetine results in increased positive regulation of multicellular organism growth (PMID 26348076)
- Fluoxetine results in increased positive regulation of ovarian follicle development, in Ovary (PMID 26746107)
- Fluoxetine results in decreased positive regulation of ovulation, in Ovary (PMID 26746107)
- [coenzyme Q10 results in increased positive regulation of response to drug] which results in increased susceptibility to Fluoxetine (PMID 29291430)
- Fluoxetine results in increased positive regulation of response to drug (PMID 29291430)
- [Fluoxetine results in increased positive regulation of response to drug] which results in increased susceptibility to coenzyme Q10 (PMID 29291430)
- Fluoxetine results in decreased positive regulation of superoxide dismutase activity, in Testis (PMID 26348076)
- Fluoxetine results in decreased positive regulation of testosterone secretion, in Serum (PMID 26348076)
- Resveratrol inhibits the reaction [Fluoxetine results in decreased positive regulation of testosterone secretion], in Serum (PMID 26348076)
- Fluoxetine inhibits the reaction [[lipopolysaccharide, E coli O55-B5 affects reactive oxygen species metabolic process] which results in increased abundance of Reactive Oxygen Species], in Brain, Neuroglia, Cell Line, Transformed (PMID 30529211)
- Fluoxetine promotes the reaction [caryophyllene inhibits the reaction [[lipopolysaccharide, E coli O55-B5 affects reactive oxygen species metabolic process] which results in increased abundance of Reactive Oxygen Species]], in Brain, Neuroglia, Cell Line, Transformed (PMID 30529211)
- Fluoxetine results in increased regulation of blood pressure, in Pulmonary Artery (PMID 9950882)
- Fluoxetine affects regulation of membrane potential, in Pulmonary Artery, Myocytes, Smooth Muscle (PMID 9950882)
- Fluoxetine results in decreased regulation of oocyte development, in Ovary (PMID 26746107)
- Fluoxetine promotes the reaction [1-Methyl-4-phenylpyridinium results in increased response to oxidative stress], in PC12 Cells (PMID 19135049)
- Fluoxetine results in increased response to oxidative stress, in PC12 Cells (PMID 19135049)
- Fluoxetine affects response to stress (PMID 24867331)
- Fluoxetine affects serotonin metabolic process, in Neocortex (PMID 26348076)
- Fluoxetine affects serotonin metabolic process, in Hippocampus (PMID 26348076)
- Fluoxetine affects serotonin metabolic process, in Ovary (PMID 26746107)
- Fluoxetine affects serotonin metabolic process, in Pituitary Gland (PMID 26746107)
- [Fluoxetine affects serotonin metabolic process] which results in decreased abundance of Hydroxyindoleacetic Acid, in Pituitary Gland (PMID 26746107)
- [Fluoxetine affects serotonin metabolic process] which results in increased abundance of Hydroxyindoleacetic Acid, in Ovary (PMID 26746107)
- [Fluoxetine affects serotonin metabolic process] which results in increased abundance of Serotonin, in Neocortex (PMID 26348076)
- [Fluoxetine affects serotonin metabolic process] which results in increased abundance of Serotonin, in Hippocampus (PMID 26348076)
- [Fluoxetine affects serotonin metabolic process] which results in increased abundance of Serotonin, in Ovary (PMID 26746107)
- [Fluoxetine affects serotonin metabolic process] which results in increased abundance of Serotonin, in Pituitary Gland (PMID 26746107)
- Fluoxetine inhibits the reaction [[Reserpine affects serotonin metabolic process] which results in decreased abundance of Serotonin], in Cerebral Cortex (PMID 33279466)
- Fluoxetine inhibits the reaction [[Reserpine affects serotonin metabolic process] which results in decreased abundance of Serotonin], in Hippocampus (PMID 33279466)
- Fluoxetine inhibits the reaction [[Reserpine affects serotonin metabolic process] which results in increased abundance of Hydroxyindoleacetic Acid], in Cerebral Cortex (PMID 33279466)
- Fluoxetine inhibits the reaction [[Reserpine affects serotonin metabolic process] which results in increased abundance of Hydroxyindoleacetic Acid], in Hippocampus (PMID 33279466)
- Fluoxetine results in decreased serotonin uptake, in Ovary (PMID 26746107)
- Fluoxetine results in decreased spermatogenesis, in Epididymis (PMID 26348076)
- Resveratrol inhibits the reaction [Fluoxetine results in decreased spermatogenesis], in Epididymis (PMID 26348076)
- Fluoxetine results in decreased superoxide metabolic process, in Liver (PMID 34669537)
- vinpocetine inhibits the reaction [Fluoxetine results in decreased superoxide metabolic process], in Liver (PMID 34669537)
- Fluoxetine affects swimming behavior (PMID 31614129)
- Fluoxetine results in increased swimming behavior (PMID 26348076)
- [Ketoconazole co-treated with Cimetidine co-treated with Propafenone co-treated with Fluoxetine] results in decreased xenobiotic metabolic process, in Microsomes, Liver (PMID 30545405)
- [[Ketoconazole co-treated with Cimetidine co-treated with Propafenone co-treated with Fluoxetine] results in decreased xenobiotic metabolic process] which results in decreased metabolism of ametryne, in Microsomes, Liver (PMID 30545405)
- [[Ketoconazole co-treated with Cimetidine co-treated with Propafenone co-treated with Fluoxetine] results in decreased xenobiotic metabolic process] which results in decreased metabolism of Atrazine, in Microsomes, Liver (PMID 30545405)
- [[Ketoconazole co-treated with Cimetidine co-treated with Propafenone co-treated with Fluoxetine] results in decreased xenobiotic metabolic process] which results in decreased metabolism of Simazine, in Microsomes, Liver (PMID 30545405)
- [[Ketoconazole co-treated with Cimetidine co-treated with Propafenone co-treated with Fluoxetine] results in decreased xenobiotic metabolic process] which results in decreased metabolism of terbutylazine, in Microsomes, Liver (PMID 30545405)
- Fluoxetine results in decreased xenobiotic transmembrane transport, in Plasma (PMID 34610281)
- Fluoxetine results in decreased xenobiotic transmembrane transport, in Brain (PMID 34610281)
- Fluoxetine results in decreased xenobiotic transmembrane transport, in Liver (PMID 34610281)
- Fluoxetine results in decreased xenobiotic transmembrane transport, in Kidney (PMID 34610281)
- Fluoxetine results in decreased xenobiotic transmembrane transport, in Duodenum (PMID 34610281)
- Fluoxetine results in decreased xenobiotic transmembrane transport, in Jejunum (PMID 34610281)
- Fluoxetine results in decreased xenobiotic transmembrane transport, in Ileum (PMID 34610281)
- [Fluoxetine results in decreased xenobiotic transmembrane transport] which results in decreased uptake of Olanzapine, in Brain, Nerve Tissue (PMID 34610281)
- [Fluoxetine results in decreased xenobiotic transmembrane transport] which results in decreased uptake of Olanzapine, in Liver, Tissues (PMID 34610281)
- [Fluoxetine results in decreased xenobiotic transmembrane transport] which results in decreased uptake of Olanzapine, in Kidney, Tissues (PMID 34610281)
- [Fluoxetine results in decreased xenobiotic transmembrane transport] which results in decreased uptake of Olanzapine, in Duodenum, Tissues (PMID 34610281)
- [Fluoxetine results in decreased xenobiotic transmembrane transport] which results in decreased uptake of Olanzapine, in Jejunum, Tissues (PMID 34610281)
- [Fluoxetine results in decreased xenobiotic transmembrane transport] which results in decreased uptake of Olanzapine, in Ileum, Tissues (PMID 34610281)
- [Fluoxetine results in decreased xenobiotic transmembrane transport] which results in increased abundance of Olanzapine, in Plasma (PMID 34610281)
- [Fluoxetine results in decreased xenobiotic transmembrane transport] which results in increased abundance of Olanzapine, in Brain (PMID 34610281)
- [Fluoxetine results in decreased xenobiotic transmembrane transport] which results in increased abundance of Olanzapine, in Liver (PMID 34610281)
- [Fluoxetine results in decreased xenobiotic transmembrane transport] which results in increased abundance of Olanzapine, in Kidney (PMID 34610281)
- [Fluoxetine results in decreased xenobiotic transmembrane transport] which results in increased abundance of Olanzapine, in Ileum (PMID 34610281)
- [Olanzapine results in decreased xenobiotic transmembrane transport] which results in increased abundance of Fluoxetine, in Plasma (PMID 34610281)
